MNXR198191: R06818

Reaction: UDP + Cyanidin 3-O-rutinoside + H(+) = UDP-beta-L-rhamnose + Cyanidin 3-O-glucoside
Mass and charge balanced.
Compounds:
- UDP (MNXM1102128; chebi:58223), C9H11N2O12P2, charge -3, SMILES O=C1C=CN([C@@H]2O[C@H](COP(=O)([O-])OP(=O)([O-])[O-])[C@@H](O)[C@H]2O)C(=O)N1
- Cyanidin 3-O-rutinoside (MNXM1363889; seedM:cpd05527), C27H30O15, charge 0, SMILES C[C@@H]1O[C@@H](OC[C@H]2O[C@@H](OC3=C(C4=CC=C(O)C(O)=C4)OC4=CC(O)=CC(=O)C4=C3)[C@H](O)[C@@H](O)[C@@H]2O)[C@H](O)[C@H](O)[C@H]1O
- H(+) (MNXM1; mnx:PROTON), H, charge 1, SMILES [H+]
- UDP-beta-L-rhamnose (MNXM1104675; chebi:83836), C15H22N2O16P2, charge -2, SMILES C[C@@H]1O[C@H](OP(=O)([O-])OP(=O)([O-])OC[C@H]2O[C@@H](N3C=CC(=O)NC3=O)[C@H](O)[C@@H]2O)[C@H](O)[C@H](O)[C@H]1O
- Cyanidin 3-O-glucoside (MNXM1371016; seedM:cpd05511), C21H20O11, charge 0, SMILES O=C1C=C(O)C=C2OC(C3=CC=C(O)C(O)=C3)=C(O[C@@H]3O[C@H](CO)[C@@H](O)[C@H](O)[C@H]3O)C=C12
EC numbers: 2.4.1.-

The same reaction in each source database:
- ModelSEED rxn04633 (R06818): UDP-L-rhamnose + Cyanidin 3-O-glucoside = UDP + Cyanidin 3-O-rutinoside
